Spermidine/putrescine import ATP-binding protein PotA (potA, PA3607)

Organism: Pseudomonas aeruginosa PAO1
Location: Cell inner membrane; Peripheral membrane protein
General function: Involved in nucleotide binding
Specific function: Part of the ABC transporter complex PotABCD involved in spermidine/putrescine import. Responsible for energy coupling to the transport system

Reactions
Adenosine triphosphate + Water + polyamine(Out) => ADP + Inorganic phosphate + polyamine(In)

Metabolites
Adenosine triphosphate; ADP; Hydrogen ion; Inorganic phosphate; Phosphate; Putrescine; Spermidine; Water

Gene Ontology
Component: ATP-binding cassette (ABC) transporter complex; cell part; macromolecular complex; membrane; protein complex
Function: active transmembrane transporter activity; adenyl nucleotide binding; adenyl ribonucleotide binding; amine transmembrane transporter activity; ATP binding; ATPase activity; binding; catalytic activity; hydrolase activity; hydrolase activity, acting on acid anhydrides; hydrolase activity, acting on acid anhydrides, catalyzing transmembrane movement of substances; hydrolase activity, acting on acid anhydrides, in phosphorus-containing anhydrides; nucleoside binding; nucleoside-triphosphatase activity; nucleotide binding; polyamine transmembrane transporter activity; polyamine-transporting ATPase activity; purine nucleoside binding; pyrophosphatase activity; transmembrane transporter activity; transporter activity
Process: amine transport; establishment of localization; polyamine transport; transport